Relations of Homo sapiens mono(2-ethylhexyl) phthalate in Comparative Toxicogenomics Database, through Pathway Commons

mono(2-ethylhexyl) phthalate is used to produce mono(2-ethyl-5-hydroxyhexyl) phthalate; mono(2-ethyl-5-oxohexyl) phthalate; mono(5-carboxy-2-ethylpentyl) phthalate; phthalic acid.